# MYO7A-USH1C-USH1G complex
Organism: Mammalia
Source: CORUM 5.0

Subunits:
1. MYO7A
2. USH1C
3. USH1G